Figure 8: Feed-forward signaling in which FGF-9 controls Wnt-2a expression and mesenchymal Wnt/Beta-catenin signaling, and in which mesenchymal Wnt/Beta-catenin signaling is requisite for mesenchymal FGFR expression and mesenchymal responsiveness to FGF-9
Comparative molecular developmental aspects of the mammalian- and the avian lungs, and the insectan tracheal system by branching morphogenesis: recent advances and future directions. John N Maina. Front Zool. 2012;9:16-16. PMC3502106, F5

Figure 8: Feed-forward signaling in which FGF-9 controls Wnt-2a expression and mesenchymal Wnt/β-catenin signaling, and in which mesenchymal Wnt/β-catenin signaling is requisite for mesenchymal FGFR expression and mesenchymal responsiveness to FGF-9. In absence of either FGF-9 or canonical Wnt ligands, the mesenchymal FGF-9-Wnt/β-catenin feed-forward network breaks up, occasioning loss of mesenchymal FGFR expression and FGF responsiveness. Wnt/β-catenin signaling has to be preserved in order to induce or maintain FGFR expression, FGF-9 responsiveness, and continuance of FGF-Wnt/β-catenin feed-forward signaling. Loss of mesenchymal FGF-Wnt/β-catenin signaling increases Noggin expression in both the subepithelial and submesothelial mesenchyme. Lack of either pathway decreases mesenchymal proliferation. The change in the density of the shading of the epithelium shows the proximal-distal extent of the lung bud. Details can be acquired from Yin et al. [], Rajagopal et al. [], Yi et al. [] De Langhe et al. [], and Ornitz and Yin []. Modified after Ornitz and Yin [].

Candidate Homo sapiens genes, from OCR of the figure and alias matching: FGF10, WNT7B, BMP4, CTNNB1
